EC 1.11.1.28: lipoyl-dependent peroxiredoxin (BRENDA)
Synonyms: AhpC, AhpD, Ohr, organic hydroperoxide resistance protein, peroxiredoxin AhpC, peroxiredoxin AhpD

Shi, S.; Ehrt, S. Dihydrolipoamide acyltransferase is critical for Mycobacterium tuberculosis pathogenesis (2006), Infect. Immun., 74, 56-63 .
Organisms: Mycobacterium tuberculosis, Mycobacterium tuberculosis ATCC 25618
Protein: ahpD (P9WQB5), ahpC (P9WQB7) [Mycobacterium tuberculosis, Mycobacterium tuberculosis ATCC 25618]
Function: physiological function (Mycobacterium tuberculosis persists in host macrophages, where it faces a nutrient-poor environment and is exposed to oxidative and nitrosative stress. The enzyme defends Mycobacterium tuberculosis against oxidative stress) [Mycobacterium tuberculosis]
Names used: AhpC [Mycobacterium tuberculosis]; AhpD [Mycobacterium tuberculosis]

Hillas, P.J.; del Alba, F.S.; Oyarzabal, J.; Wilks, A.; Ortiz De Montellano, P.R. The AhpC and AhpD antioxidant defense system of Mycobacterium tuberculosis (2000), J. Biol. Chem., 275, 18801-18809 .
Organisms: Mycobacterium tuberculosis, Mycobacterium tuberculosis ATCC 25618
Protein: ahpD (P9WQB5), ahpC (P9WQB7) (ahpD (P9WQB5): alkyl hydroperoxide reductase D (ahpD); ahpC (P9WQB7): alkyl hydroperoxide reductase C (ahpC)) [Mycobacterium tuberculosis, Mycobacterium tuberculosis ATCC 25618]
Substrates and products: a [lipoyl-carrier protein]-N6-[(R)-dihydrolipoyl]-L-lysine + 7alpha-hydroperoxy-3beta-hydroxycholest-6-ene -> a [lipoyl-carrier protein]-N6-lipoyl-L-lysine + H2O + 7alpha-hydroxy-3beta-hydroxycholest-6-ene [Mycobacterium tuberculosis, Mycobacterium tuberculosis ATCC 25618]; a [lipoyl-carrier protein]-N6-[(R)-dihydrolipoyl]-L-lysine + cholesterol hydroperoxide -> a [lipoyl-carrier protein]-N6-lipoyl-L-lysine + H2O + cholesterol hydroxide [Mycobacterium tuberculosis, Mycobacterium tuberculosis ATCC 25618]; a [lipoyl-carrier protein]-N6-[(R)-dihydrolipoyl]-L-lysine + cumene hydroperoxide -> a [lipoyl-carrier protein]-N6-lipoyl-L-lysine + H2O + cumene hydroxide [Mycobacterium tuberculosis, Mycobacterium tuberculosis ATCC 25618]; a [lipoyl-carrier protein]-N6-[(R)-dihydrolipoyl]-L-lysine + cumene hydroperoxide -> a [lipoyl-carrier protein]-N6-lipoyl-L-lysine + H2O + cumene hydroxide (best substrate for AhpD) [Mycobacterium tuberculosis, Mycobacterium tuberculosis ATCC 25618]; a [lipoyl-carrier protein]-N6-[(R)-dihydrolipoyl]-L-lysine + H2O2 -> a [lipoyl-carrier protein]-N6-lipoyl-L-lysine + 2 H2O [Mycobacterium tuberculosis, Mycobacterium tuberculosis ATCC 25618]; a [lipoyl-carrier protein]-N6-[(R)-dihydrolipoyl]-L-lysine + oleic acid hydroperoxide -> a [lipoyl-carrier protein]-N6-lipoyl-L-lysine + H2O + oleic acid (poor substrate) [Mycobacterium tuberculosis, Mycobacterium tuberculosis ATCC 25618]; a [lipoyl-carrier protein]-N6-[(R)-dihydrolipoyl]-L-lysine + tert-butyl hydroperoxide -> a [lipoyl-carrier protein]-N6-lipoyl-L-lysine + H2O + tert-butyl alcohol [Mycobacterium tuberculosis, Mycobacterium tuberculosis ATCC 25618]; a [lipoyl-carrier protein]-N6-[(R)-dihydrolipoyl]-L-lysine + trans-pinocarveylhydroperoxide -> a [lipoyl-carrier protein]-N6-lipoyl-L-lysine + H2O + trans-pinocarveyl alcohol [Mycobacterium tuberculosis]
KM: 0.052 mM for cumene hydroperoxide (pH 7.0, 25°C) [Mycobacterium tuberculosis]; 0.091 mM for 7alpha-hydroperoxy-3beta-hydroxycholest-6-ene (pH 7.0, 25°C) [Mycobacterium tuberculosis]; 0.132 mM for 7alpha-hydroperoxy-3beta-hydroxycholest-6-ene (pH 7.0, 25°C) [Mycobacterium tuberculosis]; 0.15 mM for trans-pinocarveylhydroperoxide (pH 7.0, 25°C) [Mycobacterium tuberculosis]; 0.23 mM for tert-butyl hydroperoxide (pH 7.0, 25°C) [Mycobacterium tuberculosis]; 0.55 mM for cumene hydroperoxide (pH 7.0, 25°C) [Mycobacterium tuberculosis]; 0.86 mM for trans-pinocarveylhydroperoxide (pH 7.0, 25°C) [Mycobacterium tuberculosis]; 1.1 mM for tert-butyl hydroperoxide (pH 7.0, 25°C) [Mycobacterium tuberculosis]; 1.5 mM for H2O2 (pH 7.0, 25°C) [Mycobacterium tuberculosis]
kcat: 0.013 s-1 for trans-pinocarveylhydroperoxide (pH 7.0, 25°C) [Mycobacterium tuberculosis]; 0.015 s-1 for trans-pinocarveylhydroperoxide (pH 7.0, 25°C) [Mycobacterium tuberculosis]; 0.033 s-1 for cumene hydroperoxide (pH 7.0, 25°C) [Mycobacterium tuberculosis]; 0.035 s-1 for tert-butyl hydroperoxide (pH 7.0, 25°C) [Mycobacterium tuberculosis]; 0.06 s-1 for tert-butyl hydroperoxide (pH 7.0, 25°C) [Mycobacterium tuberculosis]; 0.067 s-1 for cumene hydroperoxide (pH 7.0, 25°C) [Mycobacterium tuberculosis]; 0.085 s-1 for H2O2 (pH 7.0, 25°C) [Mycobacterium tuberculosis]; 0.088 s-1 for H2O2 (pH 7.0, 25°C) [Mycobacterium tuberculosis]; 0.147 s-1 for 7alpha-hydroperoxy-3beta-hydroxycholest-6-ene (pH 7.0, 25°C) [Mycobacterium tuberculosis]; 0.178 s-1 for 7alpha-hydroperoxy-3beta-hydroxycholest-6-ene (pH 7.0, 25°C) [Mycobacterium tuberculosis]
kcat/KM: 0.017 mM-1 s-1 for trans-pinocarveylhydroperoxide (pH 7.0, 25°C) [Mycobacterium tuberculosis]; 0.032 mM-1 s-1 for tert-butyl hydroperoxide (pH 7.0, 25°C) [Mycobacterium tuberculosis]; 0.056 mM-1 s-1 for H2O2 (pH 7.0, 25°C) [Mycobacterium tuberculosis]; 0.059 mM-1 s-1 for H2O2 (pH 7.0, 25°C) [Mycobacterium tuberculosis]; 0.06 mM-1 s-1 for cumene hydroperoxide (pH 7.0, 25°C) [Mycobacterium tuberculosis]; 0.087 mM-1 s-1 for trans-pinocarveylhydroperoxide (pH 7.0, 25°C) [Mycobacterium tuberculosis]; 0.26 mM-1 s-1 for tert-butyl hydroperoxide (pH 7.0, 25°C) [Mycobacterium tuberculosis]; 1.2 mM-1 s-1 for cumene hydroperoxide (pH 7.0, 25°C) [Mycobacterium tuberculosis]; 1.35 mM-1 s-1 for 7alpha-hydroperoxy-3beta-hydroxycholest-6-ene (pH 7.0, 25°C) [Mycobacterium tuberculosis]; 1.62 mM-1 s-1 for 7alpha-hydroperoxy-3beta-hydroxycholest-6-ene (pH 7.0, 25°C) [Mycobacterium tuberculosis]
Function: physiological function (AhpC is a critical element of the antioxidant defense system of Mycobacterium tuberculosis) [Mycobacterium tuberculosis]; physiological function (AhpD is a critical element of the antioxidant defense system of Mycobacterium tuberculosis) [Mycobacterium tuberculosis]
Variants: C174S (mutant enzyme retains about 10% of the wild-type activity) [Mycobacterium tuberculosis]; C176S (mutant enzyme retains about 10% of the wild-type activity) [Mycobacterium tuberculosis]; C61S (inactive mutant enzyme) [Mycobacterium tuberculosis]; Cys129 (mutant enzyme shows no activity with cumene hydroperoxide) [Mycobacterium tuberculosis]; Cys132 (mutant enzyme retains about 5% of the wild-type activity with cumene hydroperoxide) [Mycobacterium tuberculosis]
Application: medicine (AhpCis a critical element of the antioxidant defense system of Mycobacterium tuberculosis and may be suitable target for the development of novel anti-tuberculosis strategies) [Mycobacterium tuberculosis]; medicine (AhpD is a critical element of the antioxidant defense system of Mycobacterium tuberculosis and may be suitable target for the development of novel anti-tuberculosis strategies) [Mycobacterium tuberculosis]
Names used: peroxiredoxin AhpC [Mycobacterium tuberculosis]; peroxiredoxin AhpD [Mycobacterium tuberculosis]

Koshkin, A.; Nunn, C.M.; Djordjevic, S.; Ortiz de Montellano, P.R. The mechanism of Mycobacterium tuberculosis alkylhydroperoxidase AhpD as defined by mutagenesis, crystallography, and kinetics (2003), J. Biol. Chem., 278, 29502-29508 .
Organisms: Mycobacterium tuberculosis, Mycobacterium tuberculosis ATCC 25618
Protein: ahpD (P9WQB5) [Mycobacterium tuberculosis, Mycobacterium tuberculosis ATCC 25618]
Substrates and products: a [lipoyl-carrier protein]-N6-[(R)-dihydrolipoyl]-L-lysine + cumene hydroperoxide -> a [lipoyl-carrier protein]-N6-lipoyl-L-lysine + H2O + cumene hydroxide [Mycobacterium tuberculosis, Mycobacterium tuberculosis ATCC 25618]; a [lipoyl-carrier protein]-N6-[(R)-dihydrolipoyl]-L-lysine + H2O2 -> a [lipoyl-carrier protein]-N6-lipoyl-L-lysine + 2 H2O [Mycobacterium tuberculosis, Mycobacterium tuberculosis ATCC 25618]
Function: physiological function (the enzyme provides antioxidant protection) [Mycobacterium tuberculosis]
Variants: C130S (expressed in yield comparable to that of the wild-type protein. Mutation decreases activity to less than 5% of the wild-type enzyme) [Mycobacterium tuberculosis]; C133S (expressed in yield comparable to that of the wild-type protein. Mutation completely suppresses the activity) [Mycobacterium tuberculosis]; E118F (expressed at 20% of the wild-type expression level. Mutation decreases catalytic activity) [Mycobacterium tuberculosis]; E118Q (expressed at 20% of the wild-type expression level. Mutation modestly loweres the catalytic activity) [Mycobacterium tuberculosis]; H132F (expressed in yield comparable to that of the wild-type protein. Mutation decreases the catalytic activity) [Mycobacterium tuberculosis]; H132Q (mutant tends to unfold and degrade relatively easily. Mutation decreases the catalytic activity. The H137Q mutation decreases the activity more severely than the H132Q mutation) [Mycobacterium tuberculosis]; H137F (expressed in yield comparable to that of the wild-type protein. Mutation decreases the catalytic activity) [Mycobacterium tuberculosis]; H137Q (expressed at 20% of the wild-type expression level. Mutation decreases the catalytic activity. The H137Q mutation decreases the activity more severely than the H132Q mutation) [Mycobacterium tuberculosis]
pH optimum: 7.2 (wild-type enzyme) [Mycobacterium tuberculosis]; 7.5 (mutant enzymes H137F and H132F) [Mycobacterium tuberculosis]
Crystal structure: hanging drop vapor diffusion method, crystal structures of the H137F and H132Q mutants [Mycobacterium tuberculosis]
Cloning: expression in Escherichia coli [Mycobacterium tuberculosis]
Names used: AhpD [Mycobacterium tuberculosis]

Cussiol, J.R.; Alegria, T.G.; Szweda, L.I.; Netto, L.E. Ohr (organic hydroperoxide resistance protein) possesses a previously undescribed activity, lipoyl-dependent peroxidase (2010), J. Biol. Chem., 285, 21943-21950 .
Organisms: Xylella fastidiosa, Xylella fastidiosa 9a5c
Protein: XF_1827 (Q9PCF4) [Xylella fastidiosa, Xylella fastidiosa 9a5c]
Substrates and products: lipoamide + H2O2 -> ? + H2O [Xylella fastidiosa, Xylella fastidiosa 9a5c]; [dihydrolipoamide acyltransferase, subunit E2 from alpha-ketoglutarate dehydrogenase complex]-N6-[(R)-dihydrolipoyl]-L-lysine + H2O2 -> [dihydrolipoamide acyltransferase, subunit E2 from alpha-ketoglutarate dehydrogenase complex]-N6-lipoyl-L-lysine + H2O [Xylella fastidiosa, Xylella fastidiosa 9a5c]; [dihydrolipoamide acyltransferase, subunit E2 from alpha-ketoglutarate dehydrogenase complex]-N6-[(R)-dihydrolipoyl]-L-lysine + tert-butyl hydroperoxide -> [dihydrolipoamide acyltransferase, subunit E2 from alpha-ketoglutarate dehydrogenase complex]-N6-lipoyl-L-lysine + H2O + tert-butyl alcohol [Xylella fastidiosa, Xylella fastidiosa 9a5c]; [dihydrolipoamide acyltransferase, subunit E2 from pyruvate dehydrogenase complexlipoyl-carrier protein]-N6-[(R)-dihydrolipoyl]-L-lysine + tert-butyl hydroperoxide -> [dihydrolipoamide acyltransferase, subunit E2 from pyruvate dehydrogenase complex]-N6-lipoyl-L-lysine + H2O + tert-butyl alcohol [Xylella fastidiosa, Xylella fastidiosa 9a5c]; [dihydrolipoamide acyltransferase, subunit E2 from pyruvate dehydrogenase complex]-N6-[(R)-dihydrolipoyl]-L-lysine + H2O2 -> [dihydrolipoamide acyltransferase, subunit E2 from pyruvate dehydrogenase complex]-N6-lipoyl-L-lysine + H2O [Xylella fastidiosa, Xylella fastidiosa 9a5c]
KM: 0.01093 mM for [dihydrolipoamide acyltransferase, subunit E2 from pyruvate dehydrogenase complexlipoyl-carrier protein]-N6-[(R)-dihydrolipoyl]-L-lysine (pH 7.4, 37°C) [Xylella fastidiosa]; 0.03851 mM for [dihydrolipoamide acyltransferase, subunit E2 from alpha-ketoglutarate dehydrogenase complex]-N6-[(R)-dihydrolipoyl]-L-lysine (pH 7.4, 37°C) [Xylella fastidiosa]; 0.04446 mM for Lipoamide (pH 7.4, 37°C) [Xylella fastidiosa]; 0.0451 mM for tert-butyl hydroperoxide (pH 7.4, 37°C) [Xylella fastidiosa]; 41.72 mM for H2O2 (pH 7.4, 37°C) [Xylella fastidiosa]
kcat: 9.5 s-1 for [dihydrolipoamide acyltransferase, subunit E2 from pyruvate dehydrogenase complexlipoyl-carrier protein]-N6-[(R)-dihydrolipoyl]-L-lysine (pH 7.4, 37°C) [Xylella fastidiosa]; 9.53 s-1 for H2O2 (pH 7.4, 37°C) [Xylella fastidiosa]; 17.95 s-1 for tert-butyl hydroperoxide (pH 7.4, 37°C) [Xylella fastidiosa]; 17.95 s-1 for [dihydrolipoamide acyltransferase, subunit E2 from alpha-ketoglutarate dehydrogenase complex]-N6-[(R)-dihydrolipoyl]-L-lysine (pH 7.4, 37°C) [Xylella fastidiosa]; 90.9 s-1 for Lipoamide (pH 7.4, 37°C) [Xylella fastidiosa]
kcat/KM: 0.23 mM-1 s-1 for H2O2 (pH 7.4, 37°C) [Xylella fastidiosa]; 460 mM-1 s-1 for [dihydrolipoamide acyltransferase, subunit E2 from alpha-ketoglutarate dehydrogenase complex]-N6-[(R)-dihydrolipoyl]-L-lysine (pH 7.4, 37°C) [Xylella fastidiosa]; 870 mM-1 s-1 for [dihydrolipoamide acyltransferase, subunit E2 from pyruvate dehydrogenase complexlipoyl-carrier protein]-N6-[(R)-dihydrolipoyl]-L-lysine (pH 7.4, 37°C) [Xylella fastidiosa]; 2060 mM-1 s-1 for tert-butyl hydroperoxide (pH 7.4, 37°C) [Xylella fastidiosa]; 2060 mM-1 s-1 for Lipoamide (pH 7.4, 37°C) [Xylella fastidiosa]
pH optimum: 7.4 (assay at) [Xylella fastidiosa]
Temperature optimum: 37 °C (assay at) [Xylella fastidiosa]
Names used: Ohr [Xylella fastidiosa]; organic hydroperoxide resistance protein [Xylella fastidiosa]

Jiang, G.; Yang, J.; Li, X.; Cao, Y.; Liu, X.; Ling, J.; Wang, H.; Zhong, Z.; Zhu2, J. Alkyl hydroperoxide reductase is important for oxidative stress resistance and symbiosis in Azorhizobium caulinodans (2019), FEMS Microbiol. Lett., 366, fnz014 .
Organisms: Azorhizobium caulinodans, Azorhizobium caulinodans ORS 571, Azorhizobium caulinodans ORS571
Protein: ahpD (A8HQP5), AZC_1051 (A8HQP9) (AZC_1051 (A8HQP9), ahpD (A8HQP5): A8HQP9: AhpC, A8HQP5: AhpD) [Azorhizobium caulinodans]; AZC_1051 (A8HQP9), ahpD (A8HQP5) (A8HQP9: AhpC, A8HQP5: AhpD) [Azorhizobium caulinodans ORS 571]; ahpD (A8HQP5) [Azorhizobium caulinodans ORS571]
Function: malfunction (DELTAahpCD strain is notably more sensitive than its parent strain to hydrogen peroxide (H2O2) but not to organic peroxides (tertbutyl hydroperoxide and cumene hydroperoxide), in the early log phase. The catalase activity of the DELTAahpCD strain is affected at a relatively low level of H2O2 stress. The DELTAahpCD strain induces a reduced number of stem nodules in Sesbania rostrata with lowering of nitrogenase activity) [Azorhizobium caulinodans]; physiological function (AhpCD is required for resistance to low concentrations of H2O2 in the free-living stage and during symbiosis with Sesbania rostrata. AhpCD contributes to H2O2 resistance at the early log phase of Azorhizobium caulinodans growth. ahpCD is required for stem nodulation but not root nodulation in Sesbania rostrata) [Azorhizobium caulinodans]; physiological function (the enzyme is important for H2O2 detoxification in vitro and also critical for symbiosis of Azorhizobium caulinodans with Sesbania rostrate. The enzyme is required for stem nodulation and nitrogenase activity) [Azorhizobium caulinodans]
Expression: enzyme expression is neither induced by H2O2 nor controlled by OxyR [Azorhizobium caulinodans]
Subunits: x * 20300, calculated from amino acid sequence [Azorhizobium caulinodans]
Names used: AhpCD [Azorhizobium caulinodans]; AhpD [Azorhizobium caulinodans]; alkyl hydroperoxide reductase [Azorhizobium caulinodans]

Hong, E.; Jeong, H.; Lee, D.; Kim, Y.; Lee, H. The ahpD gene of Corynebacterium glutamicum plays an important role in hydrogen peroxide-induced oxidative stress response (2019), J. Biochem., 165, 197-204 .
Organisms: Corynebacterium glutamicum, Corynebacterium glutamicum ATCC 13032
Protein: Cgl2435 (Q8NMX8) [Corynebacterium glutamicum, Corynebacterium glutamicum ATCC 13032]
Function: physiological function (the ahpD gene is more involved in defences against H2O2 than in detoxifying alkyl hydroperoxide. It plays an important role in hydrogen peroxide-induced oxidative stress response) [Corynebacterium glutamicum]
Names used: AhpD [Corynebacterium glutamicum]

Su, T.; Si, M.; Zhao, Y.; Yao, S.; Che, C.; Liu, Y.; Chen, C. Function of alkyl hydroperoxidase AhpD in resistance to oxidative stress in Corynebacterium glutamicum (2019), J. Gen. Appl. Microbiol., 65, 72-79 .
Organisms: Corynebacterium glutamicum, Corynebacterium glutamicum ATCC 13032
Protein: Cgl2435 (Q8NMX8), Cgl2369 (Q8NN44) [Corynebacterium glutamicum, Corynebacterium glutamicum ATCC 13032]
Substrates and products: AhpD contributes to regenerate a variety of thiol-dependent peroxidase in the decomposition of peroxide by linking a dihydrolipoamide dehydrogenase (Lpd)/dihydrolipoamide succinyltransferase (SucB)/NADH system through the cyclization of their own active site dithiol to the oxidized disulphide. The CXXC motif of AhpD is essential to maintain the peroxides reduction activity of thiol-dependent peroxidase. The AhpD system is an important redox system in cells besides the thioredoxin system. Corynebacterium glutamicum AhpD not only has the ability to reduce a variety of thioredoxin-dependent antioxidant enzymes, including mycothiol peroxidase, peroxiredoxin, and Ohr (organic Hydroperoxide Resistance), but also shows a higher affinity for Ohr than those of mycothiol peroxidase and peroxiredoxin, which is different from the only AhpC-reducing Mycobacterium tuberculosis AhpD [Corynebacterium glutamicum, Corynebacterium glutamicum ATCC 13032]
Function: malfunction (DELTAahpD1DELTAahpD2 mutants exhibit significantly decreased resistance to adverse stress conditions and increased accumulation of reactive oxygen species (ROS)) [Corynebacterium glutamicum]; physiological function (AhpD acts as a backup of thioredoxin to provide reducing power for peroxidase) [Corynebacterium glutamicum]
Expression: up-regulated (induced under various stresses) [Corynebacterium glutamicum]
Names used: ahpD1 [Corynebacterium glutamicum]; ahpD2 [Corynebacterium glutamicum]

Alegria, T.; Meireles, D.; Cussiol, J.; Hugo, M.; Trujillo, M.; De Oliveira, M.; Miyamoto, S.; Queiroz, R.; Valadares, N.; Garratt, R.; Radi, R.; Di Mascio, P.; Augusto, O.; Netto, L. Ohr plays a central role in bacterial responses against fatty acid hydroperoxides and peroxynitrite (2017), Proc. Natl. Acad. Sci. USA, 114, E132-E141 .
Organisms: Pseudomonas aeruginosa, Pseudomonas aeruginosa UCBPP-PA14, Xylella fastidiosa, Xylella fastidiosa 9a5c
Protein: A0A0H2ZCJ7 [Pseudomonas aeruginosa, Pseudomonas aeruginosa UCBPP-PA14]; XF_1827 (Q9PCF4) [Xylella fastidiosa, Xylella fastidiosa 9a5c]
Substrates and products: a [lipoyl-carrier protein]-N6-[(R)-dihydrolipoyl]-L-lysine + linoleic acid hydroperoxide -> a [lipoyl-carrier protein]-N6-lipoyl-L-lysine + H2O + ? [Xylella fastidiosa, Xylella fastidiosa 9a5c]; a [lipoyl-carrier protein]-N6-[(R)-dihydrolipoyl]-L-lysine + ROOH -> a [lipoyl-carrier protein]-N6-lipoyl-L-lysine + H2O + ROH [Pseudomonas aeruginosa, Pseudomonas aeruginosa UCBPP-PA14]; a [lipoyl-carrier protein]-N6-[(R)-dihydrolipoyl]-L-lysine + tert-butyl hydroperoxide -> a [lipoyl-carrier protein]-N6-lipoyl-L-lysine + H2O + tert-butanol (fatty acid (but not cholesterol) hydroperoxides dock well into the active site of Ohr from Xylella fastidiosa and are efficiently reduced by the recombinant enzyme) [Xylella fastidiosa, Xylella fastidiosa 9a5c]
Inhibitors (-): Tween-20 (0.25%, the enzyme retains more than 80% of its original activity toward tert-butyl hydroperoxide. The activity toward LAOOH is maximal) [Xylella fastidiosa]
Function: malfunction (DELTAohr strain presents a reduced capacity to grow in the presence of either artificial (cumene hydroperoxide and tert-butyl hydroperoxide) or fatty acid hydroperoxides compared with the wild type) [Pseudomonas aeruginosa]; physiological function (Ohr plays a central role in bacterial responses against fatty acid hydroperoxides and peroxynitrite) [Xylella fastidiosa]; physiological function (the enzyme is involved in the Pseudomonas aeruginosa response to fatty acid hydroperoxides and to peroxynitrite. Therefore, Ohr plays central roles in the bacterial response to two hydroperoxides that are at the host-pathogen interface) [Pseudomonas aeruginosa]
Expression: up-regulated (expression of ohr is induced in cells exposed to 3-morpholinosydnonimine hydrochloride) [Xylella fastidiosa, Pseudomonas aeruginosa]
Names used: Ohr [Xylella fastidiosa, Pseudomonas aeruginosa]; Organic hydroperoxide resistance [Xylella fastidiosa, Pseudomonas aeruginosa]

Meireles, D.; Domingos, R.; Gaiarsa, J.; Ragnoni, E.; Bannitz-Fernandes, R.; da Silva Neto, J.; de Souza, R.; Netto, L. Functional and evolutionary characterization of Ohr proteins in eukaryotes reveals many active homologs among pathogenic fungi (2017), Redox Biol., 12, 600-609 .
Organisms: Pseudocercospora fijiensis, Pseudocercospora fijiensis CIRAD86
Protein: MYCFIDRAFT_54770 (N1Q9R6) (i.e. Mycosphaerella fijiensis Mf_1) [Pseudocercospora fijiensis, Pseudocercospora fijiensis CIRAD86]
Substrates and products: cumene hydroperoxide + dihydrolipoamide -> 2-phenylpropan-2-ol + lipoamide (the peroxidase activity of the enzyme (MfOhr) is supported by dithiothreitol or dihydrolipoamide, but not by beta-mercaptoethanol or glutathione. MfOhr displays preference for organic hydroperoxides (cumene hydroperoxide and tert-butyl hydroperoxide) over hydrogen peroxide. MfOhr presents extraordinary reactivity towards linoleic acid hydroperoxides) [Pseudocercospora fijiensis, Pseudocercospora fijiensis CIRAD86]; cumene hydroperoxide + dithiothreitol -> 2-phenylpropan-2-ol + oxidized dithiothreitol (the peroxidase activity of the enzyme (MfOhr) is supported by dithiothreitol or dihydrolipoamide, but not by beta-mercaptoethanol or glutathione. MfOhr displays preference for organic hydroperoxides (cumene hydroperoxide and tert-butyl hydroperoxide) over hydrogen peroxide. MfOhr presents extraordinary reactivity towards linoleic acid hydroperoxides) [Pseudocercospora fijiensis, Pseudocercospora fijiensis CIRAD86]; H2O2 + dihydrolipoamide -> H2O + lipoamide (the peroxidase activity of the enzyme (MfOhr) is supported by dithiothreitol or dihydrolipoamide, but not by beta-mercaptoethanol or glutathione. MfOhr displays preference for organic hydroperoxides (cumene hydroperoxide and tert-butyl hydroperoxide) over hydrogen peroxide. MfOhr presents extraordinary reactivity towards linoleic acid hydroperoxides) [Pseudocercospora fijiensis, Pseudocercospora fijiensis CIRAD86]; H2O2 + reduced dithiothreitol -> H2O + oxidized dithiothreitol (the peroxidase activity of the enzyme (MfOhr) is supported by dithiothreitol or dihydrolipoamide, but not by beta-mercaptoethanol or glutathione. MfOhr displays preference for organic hydroperoxides (cumene hydroperoxide and tert-butyl hydroperoxide) over hydrogen peroxide. MfOhr presents extraordinary reactivity towards linoleic acid hydroperoxides) [Pseudocercospora fijiensis, Pseudocercospora fijiensis CIRAD86]; linoleic acid hydroperoxide + dihydrolipoamide -> ? + lipoamide (the peroxidase activity of the enzyme (MfOhr) is supported by dithiothreitol or dihydrolipoamide, but not by beta-mercaptoethanol or glutathione. MfOhr displays preference for organic hydroperoxides (cumene hydroperoxide and tert-butyl hydroperoxide) over hydrogen peroxide. MfOhr presents extraordinary reactivity towards linoleic acid hydroperoxides) [Pseudocercospora fijiensis]; linoleic acid hydroperoxide + reduced dithiothreitol -> ? + oxidized dithiothreitol (the peroxidase activity of the enzyme (MfOhr) is supported by dithiothreitol or dihydrolipoamide, but not by beta-mercaptoethanol or glutathione. MfOhr displays preference for organic hydroperoxides (cumene hydroperoxide and tert-butyl hydroperoxide) over hydrogen peroxide. MfOhr presents extraordinary reactivity towards linoleic acid hydroperoxides) [Pseudocercospora fijiensis]; tert-butyl hydroperoxide + dihydrolipoamide -> tert-butanol + lipoamide (the peroxidase activity of the enzyme (MfOhr) is supported by dithiothreitol or dihydrolipoamide, but not by beta-mercaptoethanol or glutathione. MfOhr displays preference for organic hydroperoxides (cumene hydroperoxide and tert-butyl hydroperoxide) over hydrogen peroxide. MfOhr presents extraordinary reactivity towards linoleic acid hydroperoxides) [Pseudocercospora fijiensis]; tert-butyl hydroperoxide + reduced dithiothreitol -> tert-butanol + oxidized dithiothreitol (the peroxidase activity of the enzyme (MfOhr) is supported by dithiothreitol or dihydrolipoamide, but not by beta-mercaptoethanol or glutathione. MfOhr displays preference for organic hydroperoxides (cumene hydroperoxide and tert-butyl hydroperoxide) over hydrogen peroxide. MfOhr presents extraordinary reactivity towards linoleic acid hydroperoxides) [Pseudocercospora fijiensis, Pseudocercospora fijiensis CIRAD86]
Localisation: mitochondrion (the enzyme is preferentially located in mitochondrion) [Pseudocercospora fijiensis]
Variants: C154S (mutant enzyme loses peroxidase activity. The enzyme shows no activity and no formation of intramolecular disulfide bond upon treatment with hydroperoxides) [Pseudocercospora fijiensis]; C87S (mutant enzyme loses peroxidase activity. The enzyme shows no activity and no formation of intramolecular disulfide bond upon treatment with hydroperoxides) [Pseudocercospora fijiensis]
pH optimum: 7.4 (assay at) [Pseudocercospora fijiensis]
Temperature optimum: 37 °C (assay at) [Pseudocercospora fijiensis]
Names used: MfOhr [Pseudocercospora fijiensis]

Guo, S.H.; Wang, H.F.; Nian, Z.G.; Wang, Y.D.; Zeng, Q.Y.; Zhang, G. Immunization with alkyl hydroperoxide reductase subunit C reduces Fusobacterium nucleatum load in the intestinal tract (2017), Sci. Rep., 7, 10566 .
Organisms: Fusobacterium nucleatum, Fusobacterium nucleatum ATCC 25586, Fusobacterium nucleatum subsp. nucleatum, Fusobacterium nucleatum subsp. nucleatum ATCC 25586
Protein: ahpC (Q8R6D3) [Fusobacterium nucleatum, Fusobacterium nucleatum ATCC 25586, Fusobacterium nucleatum subsp. nucleatum, Fusobacterium nucleatum subsp. nucleatum ATCC 25586]
Function: drug target (immunization with alkyl hydroperoxide reductase subunit C reduces Fusobacterium nucleatum load in the intestinal tract. AhpC as a potential vaccine candidate against inhabitation or infection of Fusobacterium nucleatum in the intestinal tract, which could provide a practical strategy for the prevention of colorectal cancer associated with Fn infection) [Fusobacterium nucleatum subsp. nucleatum]
Cloning: expression in Escherichia coli BL21 [Fusobacterium nucleatum]
Application: medicine (immunization with alkyl hydroperoxide reductase subunit C reduces Fusobacterium nucleatum load in the intestinal tract. AhpC as a potential vaccine candidate against inhabitation or infection of Fusobacterium nucleatum in the intestinal tract, which could provide a practical strategy for the prevention of colorectal cancer associated with Fn infection) [Fusobacterium nucleatum subsp. nucleatum]; medicine (the use of AhpC as a potential vaccine candidate against inhabitation or infection of Fusobacterium nucleatum in the intestinal tract, which can provide a practical strategy for the prevention of colorectal cancer associated with Fusobacterium nucleatum infection) [Fusobacterium nucleatum]
Names used: AhpC [Fusobacterium nucleatum, Fusobacterium nucleatum subsp. nucleatum]; alkyl hydroperoxide reductase subunit C [Fusobacterium nucleatum, Fusobacterium nucleatum subsp. nucleatum]

Kamariah, N.; Eisenhaber, B.; Eisenhaber, F.; Grüber, G. Molecular mechanism of the Escherichia coli AhpC in the function of a chaperone under heat-shock conditions (2018), Sci. Rep., 8, 14151 .
Organisms: Escherichia coli
Function: physiological function alkyl hydroperoxide reductase subunit C acquires chaperone activity under heat stress. High-molecular-weight oligomer formation and the chaperone-like activity of oxidized AhpC depend on the incubation temperature and the period of incubation
Subunits: decamer the redox state of AhpC is a key factor determining the dimer-decamer equilibrium. at 25 °C exists predominantly as a decamer; dimer the redox state of AhpC is a key factor determining the dimer-decamer equilibrium. at 25 °C exists predominantly as a decamer; oligomer heat induces oligomerization of AhpC. At 53°C the oxidized AhpC forms an high-molecular-weight oligomer with a molecular mass of about 2.0-3.0 MDa, corresponding to 100-150 subunits
Molecular weight: 38000 dimer, gel filtration; 195000 decamer, gel filtration
Names used: AhpC; alkyl hydroperoxide reductase subunit C